One subsystem of iY75_1357, a genome-scale metabolic model of Escherichia coli str. K-12 substr. W3110: 10 reactions and 9 genes.

1. Phosphoribosylpyrophosphate synthetase, EC 2.7.6.1
   ATP + Alpha-D-Ribose 5-phosphate <=> AMP + H+ + 5-Phospho-alpha-D-ribose 1-diphosphate  (cytosol)
   Genes: Y7U_RS06295
   MetaNetX MNXR103215

2. ATP phosphoribosyltransferase, EC 2.4.2.17
   ATP + 5-Phospho-alpha-D-ribose 1-diphosphate => Diphosphate + 1-(5-Phosphoribosyl)-ATP  (cytosol)
   Genes: hisG
   Rhea 18476, 18475; KEGG R01071; MetaNetX MNXR96132

3. Phosphoribosyl-ATP pyrophosphatase, EC 3.6.1.31
   H2O + 1-(5-Phosphoribosyl)-ATP => H+ + Diphosphate + 1-(5-Phosphoribosyl)-AMP  (cytosol)
   Genes: Y7U_RS10595
   Rhea 22829, 22828; KEGG R04035; MetaNetX MNXR103155

4. Phosphoribosyl-AMP cyclohydrolase, EC 3.5.4.19
   H2O + 1-(5-Phosphoribosyl)-AMP => 1-(5-Phosphoribosyl)-5-[(5-phosphoribosylamino)methylideneamino]imidazole-4-carboxamide  (cytosol)
   Genes: Y7U_RS10595
   Rhea 20049, 20050; KEGG R04037; MetaNetX MNXR103154

5. 1-(5-phosphoribosyl)-5-[(5-phosphoribosylamino)methylideneamino)imidazole-4-carboxamide isomerase, EC 5.3.1.16
   1-(5-Phosphoribosyl)-5-[(5-phosphoribosylamino)methylideneamino]imidazole-4-carboxamide <=> 5-[(5-phospho-1-deoxyribulos-1-ylamino)methylideneamino]-1-(5-phosphoribosyl)imidazole-4-carboxamide  (cytosol)
   Genes: Y7U_RS10585
   Rhea 15471, 15472; KEGG R04640; MetaNetX MNXR103169

6. Imidazole-glycerol-3-phosphate synthase, EC 4.1.3.-, 2.4.2.-
   L-Glutamine + 5-[(5-phospho-1-deoxyribulos-1-ylamino)methylideneamino]-1-(5-phosphoribosyl)imidazole-4-carboxamide => 5-Amino-1-(5-Phospho-D-ribosyl)imidazole-4-carboxamide + D-erythro-1-(Imidazol-4-yl)glycerol 3-phosphate + L-Glutamate + H+  (cytosol)
   Genes: hisH and Y7U_RS10590
   Rhea 24796, 24794; KEGG R04558; MetaNetX MNXR100811

7. Imidazoleglycerol-phosphate dehydratase, EC 4.2.1.19
   D-erythro-1-(Imidazol-4-yl)glycerol 3-phosphate => H2O + 3-(Imidazol-4-yl)-2-oxopropyl phosphate  (cytosol)
   Genes: Y7U_RS10575
   Rhea 11041, 11043; KEGG R03457; MetaNetX MNXR100813

8. Histidinol-phosphate transaminase, EC 2.6.1.9
   L-Glutamate + 3-(Imidazol-4-yl)-2-oxopropyl phosphate => 2-Oxoglutarate + L-Histidinol phosphate  (cytosol)
   Genes: Y7U_RS10570
   Rhea 23747, 23745; KEGG R03243; MetaNetX MNXR95852

9. Histidinol-phosphatase, EC 3.1.3.15
   H2O + L-Histidinol phosphate => L-Histidinol + Phosphate  (cytosol)
   Genes: Y7U_RS10575
   Rhea 14466, 14467; KEGG R03013; MetaNetX MNXR100642

10. Histidinol dehydrogenase, EC 1.1.1.23
   H2O + L-Histidinol + 2 Nicotinamide adenine dinucleotide => 3 H+ + L-Histidine + 2 Nicotinamide adenine dinucleotide - reduced  (cytosol)
   Genes: hisD
   Rhea 20641, 20642; KEGG R01158; MetaNetX MNXR100587

Genes: hisG, hisD, Y7U_RS10575, Y7U_RS10570, hisH, Y7U_RS10590, Y7U_RS10595, Y7U_RS10585, Y7U_RS06295

Subsystem: Histidine Metabolism